MNXR172713: L-iditol 2-dehydrogenase

Reaction: NADH (MNXM10) + Unknown (MNXM1104963) = 3-Deoxysorbitol (MNXM1100118) + NAD(+) (MNXM8)
Not balanced or not checked.
Compounds:
- NADH (MNXM10; chebi:57945), C21H27N7O14P2, charge -2, SMILES NC(=O)C1=CN([C@@H]2O[C@H](COP(=O)([O-])OP(=O)([O-])OC[C@H]3O[C@@H](N4C=NC5=C4N=CN=C5N)[C@H](O)[C@@H]3O)[C@@H](O)[C@H]2O)C=CC1
- Unknown (MNXM1104963; sabiorkM:7)
- 3-Deoxysorbitol (MNXM1100118; sabiorkM:30853)
- NAD(+) (MNXM8; chebi:57540), C21H26N7O14P2, charge -1, SMILES NC(=O)C1=CC=C[N+]([C@@H]2O[C@H](COP(=O)([O-])OP(=O)([O-])OC[C@H]3O[C@@H](N4C=NC5=C4N=CN=C5N)[C@H](O)[C@@H]3O)[C@@H](O)[C@H]2O)=C1
EC numbers: 1.1.1.14 (L-iditol 2-dehydrogenase)

The same reaction in each source database:
- SABIO-RK 14906: NAD+ + 3-Deoxysorbitol = Unknown + NADH + H+
